CUTIS LAXA, AUTOSOMAL RECESSIVE, TYPE IID
Organism: Homo sapiens
Source: DisGeNet, disease

Members (3):
- ATP6V0A2, ATP6V1A, ATP6V1E1